Pathway figure: Model illustrating the Thbs1/integrin/YAP signaling pathway in remodeling of vessel walls
Paper: Matrix mechanotransduction mediated by thrombospondin-1/integrin/YAP in the vascular remodeling. Yoshito Yamashiro, et al. Proc Natl Acad Sci U S A. 2020 May 5;117(18):9896-9905. PMC7211957, F7
Automatic matches of the figure's words to Homo sapiens gene names (unchecked): THBS1, LATS1, LATS2

Caption: A model illustrating the Thbs1/integrin/YAP signaling pathway in remodeling of vessel walls. Cyclic stretch induces secretion of Thbs1, which binds to integrin αvβ1 and aids in the maturation of the FA–actin complex, thereby mediating nuclear shuttling of YAP via inactivation of Rap2 and the Hippo pathway. In vivo, Thbs1/integrins/YAP signaling may lead to maturation of FA after TAC-induced pressure overload to protect the aortic wall. In contrast, Thbs1/integrins/YAP signaling leads to neointima (NI) formation upon flow cessation by carotid artery ligation. EL: elastic lamella.
